L-threonine degradation via oxydo-reductase pathway in Salmonella paratyphi B (strain ATCC BAA-1250 / SPB7)

Class: Amino-acid degradation

Sub-pathway: glycine from L-threonine
Step 1 of 2: L-threonine 3-dehydrogenase, gene tdh (SPAB_04605), UniProt A9MVL0, EC 1.1.1.103
  L-threonine + NAD(+) = (2S)-2-amino-3-oxobutanoate + NADH + H(+) [RHEA:13161]
  Cofactors: Zn(2+)
  Location: Cytoplasm
  Function: Catalyzes the NAD(+)-dependent oxidation of L-threonine to 2-amino-3-ketobutyrate.
  Evidence for the pathway: by sequence model
